Organism: Homo sapiens
Source: miRTarBase
Content: experimentally tested microRNA to target interactions; genes are those of the organism named

Repressed targets with strong evidence (8):
- CCN2 (cellular communication network factor 2): Luciferase reporter assay, Western blot; PMID 23681229
- ESR1 (estrogen receptor 1): Luciferase reporter assay, Microarray; PMID 19684618
- FOXN1 (forkhead box N1): Flow, Luciferase reporter assay, qRT-PCR, Western blot (site cgcccacaucgggcucaccuuaa, cgcccccaucgggcucucuuaaa); PMID 24383669
- HIF1A (hypoxia inducible factor 1 subunit alpha): Luciferase reporter assay, qRT-PCR, Western blot (site aaaaaaugcaccuuu, aaaaaaucguggaau); PMID 27220837
- IGF1 (insulin like growth factor 1): Luciferase reporter assay (site UGCACCUUG, UGGAGCAU); Luciferase reporter assay (site GCACCUU, GCAGGAA); PMID 26851511, 25756952
- MDM2 (MDM2 proto-oncogene): Luciferase reporter assay; PMID 23365201
- SMAD2 (SMAD family member 2): Luciferase reporter assay, qRT-PCR, Western blot; PMID 23916701
- TNRC6B (trinucleotide repeat containing adaptor 6B): Luciferase reporter assay; PMID 23496901

Weak evidence from CLASH, PMID 23622248 (15):
- CDCA5 (cell division cycle associated 5)
- COX7B (cytochrome c oxidase subunit 7B)
- CUX1 (cut like homeobox 1)
- DPM1 (dolichyl-phosphate mannosyltransferase subunit 1, catalytic)
- GIGYF1 (GRB10 interacting GYF protein 1)
- NCKAP1 (NCK associated protein 1)
- PGAP6 (post-GPI attachment to proteins 6)
- PITPNA (phosphatidylinositol transfer protein alpha)
- RBMS2 (RNA binding motif single stranded interacting protein 2)
- RNF4 (ring finger protein 4)
- TIMP3 (TIMP metallopeptidase inhibitor 3)
- VTI1A (vesicle transport through interaction with t-SNAREs 1A)
- WAC (WW domain containing adaptor with coiled-coil)
- ZC3H18 (zinc finger CCCH-type containing 18)
- ZFYVE26 (zinc finger FYVE-type containing 26)

Weak evidence from HITS-CLIP, PMID 23313552 (4):
MBD1, CEMIP2, SOX12, EFCAB14

Weak evidence from HITS-CLIP, PMID 23824327 (4):
- AS3MT (arsenite methyltransferase)
- BDH1 (3-hydroxybutyrate dehydrogenase 1)
- JMY (junction mediating and regulatory protein, p53 cofactor)
- VPS18 (VPS18 core subunit of CORVET and HOPS complexes)

Weak evidence from HITS-CLIP, PMID 27418678 (2):
ADGRF2P, KLHL3

Weak evidence from PAR-CLIP, PMID 20371350 (8):
ALG14 AP3S2 ARF6 ARPIN-AP3S2 ID4 ZNF367 ZNF507 ZNF670

Weak evidence from PAR-CLIP, PMID 21572407 (22):
MRPL35 RNF157 ZNF678 CA12 TWF1 RLIM ITGA2 ZNF460 SAR1A CLN8 CCND1 UTP14C SYNM FBXL3 RNF146 RBM38 RNF138 RORA RPS6KA5 FAM3C SUPT7L DCAF7

Weak evidence from PAR-CLIP, PMID 22012620 (3):
ZNF585B CRIM1 IRF2

Weak evidence from PAR-CLIP, PMID 22100165 (4):
- ATM (ATM serine/threonine kinase)
- DCAF4 (DDB1 and CUL4 associated factor 4)
- PCDH9 (protocadherin 9)
- PTCHD1 (patched domain containing 1)

Weak evidence from PAR-CLIP, PMID 23446348 (14):
ITM2C, CREBL2, ZBTB47, IFNAR2, AHI1, MCRIP2, ZNF132, PNISR, SLC25A37, MAPK13, RAP1A, AGFG1, PARD6B, LIN54

Weak evidence from PAR-CLIP, PMID 23592263 (26):
CAD, CRB1, DCAF8, F3, GNAS, GNL1, NACC1, PDE4D, PLA2G2F, PSAT1, RAB5C, RAD51AP1, RDH10, RNLS, SEC61A1, SLC25A28, SP100, TAOK1, TBPL1, TOMM20, TSC22D3, TSR1, TXNIP, VCP, VMA21,
WDR82P1

Weak evidence from PAR-CLIP, PMID 24398324 (1):
DCTN5

Weak evidence from PAR-CLIP, PMID 26701625 (4):
GATAD2A, ISCU, SPEN, TIMM50

Weak evidence from PAR-CLIP, PMID 27292025 (1):
- TRIM35 (tripartite motif containing 35)

microRNA: hsa-miR-18b-5p
